Caption: Proposed glycolipid biosynthetic pathway leading to LAM via LM and PIMs. ManT, mannosyltransferase; AraT, arabinosyltransferase; PPM, polyprenyl-1-monophosphoryl-mannose; DPA, decaprenyl-1-monophosphoryl-arabinose.
Paper: Identification of an α(1→6) mannopyranosyltransferase (MptA), involved in Corynebacterium glutamicum lipomanann biosynthesis, and identification of its orthologue in Mycobacterium tuberculosis. Arun K Mishra, et al. Mol Microbiol. 2007 Sep;65(6):1503-1517. PMC2157549, F1
Pathway figure: Proposed glycolipid biosynthetic pathway leading to LAM via LM and PIMs
